MNXR120697: reaction in the MetaNetX namespace

Reaction: 3,4-dihydroquinoxaline-2-carboxylate (MNXM164196) + Acceptor (MNXM8975) = a reduced two electron carrier (MNXM36) + Quinoxaline-2-carboxylic acid (MNXM80505)
Not balanced or not checked.

The same reaction in each source database:
- MetaCyc RXN-17154: 3,4-dihydroquinoxaline-2-carboxylate + an oxidized electron carrier => quinoxaline-2-carboxylate + a reduced two electron carrier
- ModelSEED rxn46419: Acceptor + 3,4-dihydroquinoxaline-2-carboxylate = Quinoxaline-2-carboxylic acid + Donor-H2
